Magnesium
Mus musculus, Comparative Toxicogenomics Database, MeSH D008274

Magnesium binds to protein:
- Nt5c3 (PMID 16672222)

Magnesium affects the localization of protein:
- Prkcd (PMID 8106444)

Magnesium affects the expression of mRNA:
- Slc12a4 (PMID 11703599)

Magnesium results in decreased activity of protein:
- Trpm7 (PMID 30770447)

Interactions in context:
- [Magnesium deficiency co-treated with Phosphates] promotes the reaction [ABCC6 gene mutant form results in increased susceptibility to Warfarin] (PMID 23415960)
- CFD protein affects the reaction [[cobra venom factor co-treated with Magnesium] results in increased cleavage of and results in increased activity of C3 protein] (PMID 11724962)
- [cobra venom factor co-treated with Magnesium] results in increased cleavage of and results in increased activity of C3 protein (PMID 11724962)
- CALCA gene mutant form results in decreased abundance of Magnesium (PMID 15039145)
- CALCA protein affects the metabolism of Magnesium (PMID 15039145)
- CASR protein results in increased susceptibility to Magnesium (PMID 15068510)
- CFD protein affects the reaction [[cobra venom factor co-treated with Magnesium co-treated with Calcium] results in increased cleavage of CFB protein] (PMID 11724962)
- CLN6 gene mutant form results in increased abundance of Magnesium (PMID 23789114)
- COL1A2 protein affects the abundance of Magnesium (PMID 10913914)
- Magnesium affects the reaction [SLC12A4 protein results in increased transport of Potassium] (PMID 11703599)
- Magnesium deficiency promotes the reaction [TRPM7 protein results in increased import of Cadmium] (PMID 20932883)
- Magnesium inhibits the reaction [TRPM7 protein results in increased import of Cadmium] (PMID 20932883)
- TRPM7 gene mutant form results in decreased abundance of Magnesium (PMID 30770447)
- TRPM7 protein results in increased transport of Magnesium (PMID 30770447)

Effects on cell and tissue processes:
- [Atrazine affects magnesium ion homeostasis] which results in increased abundance of Magnesium, in Kidney (PMID 33960999)
- [Atrazine results in decreased magnesium ion homeostasis] which results in increased abundance of Magnesium, in Heart (PMID 27112537)
- Lycopene inhibits the reaction [[Atrazine affects magnesium ion homeostasis] which results in increased abundance of Magnesium], in Kidney (PMID 33960999)
- Lycopene inhibits the reaction [[Atrazine results in decreased magnesium ion homeostasis] which results in increased abundance of Magnesium], in Heart (PMID 27112537)
- [Atrazine results in decreased monoatomic cation transmembrane transport] which results in decreased transport of Magnesium, in Liver (PMID 26476475)
- Lycopene inhibits the reaction [[Atrazine results in decreased monoatomic cation transmembrane transport] which results in decreased transport of Magnesium], in Liver (PMID 26476475)
- Magnesium inhibits the reaction [Nitric Oxide Donors results in increased monoatomic ion transport], in Cerebellum, Neurons, Cells, Cultured (PMID 9240406)
- Magnesium inhibits the reaction [Peroxynitrous Acid results in increased monoatomic ion transport], in Cerebellum, Neurons, Cells, Cultured (PMID 9240406)
- [Magnesium results in decreased activity of TRPM7 protein] which results in increased negative regulation of cation channel activity, in Cell-Free System (PMID 30770447)
